Enalapril Action Pathway (SMP0000148, PW000226)

Organism: Homo sapiens
Category: Metabolite Pathway / Drug Action

Summary:
Enalapril (trade name: Vasotec) belongs to the class of drugs known as angiotensin-converting enzyme (ACE) inhibitors and is used primarily to lower high blood pressure (hypertension). This drug can also be used in the treatment of congestive heart failure and type II diabetes. Enalapril is a prodrug which, following oral administration, undergoes biotransformation in vivo into its active form enalaprilat via cleavage of its ester group by the liver. Angiotensin-converting enzyme (ACE) is a component of the body's renin–angiotensin–aldosterone system (RAAS) and cleaves inactive angiotensin I into the active vasoconstrictor angiotensin II. ACE (or kininase II) also degrades the potent vasodilator bradykinin. Consequently, ACE inhibitors decrease angiotensin II concentrations and increase bradykinin concentrations resulting in blood vessel dilation and thereby lowering blood pressure.

Steps:
1. Transport: Angiotensin-converting enzyme (ACE) => Angiotensin-converting enzyme (ACE)
2. Transport: Angiotensinogen (AGT) => Angiotensinogen (AGT)
3. Angiotensinogen (AGT) => Unknown + Angiotensin I; catalysed by Renin (REN); EC 3.4.23.15
4. Angiotensin I => Angiotensin II; catalysed by Angiotensin-converting enzyme (ACE)
5. Transport: Renin (REN) => Renin (REN)
6. Enalapril => Enalaprilat
7. Transport: Enalaprilat => Enalaprilat [Extracellular Space]

Regulation:
Inhibition (-): Enalaprilat inhibition of ACE; Enalaprilat [Extracellular Space]; Angiotensin-converting enzyme (ACE) [Extracellular Space]

Linked pathways:
Enalaprilat inhibition of ACE

Proteins:
Angiotensinogen (AGT, P01019); Angiotensin-converting enzyme (ACE, P12821); Renin (REN, P00797)

Metabolites:
Angiotensin I; Angiotensin II; Enalapril; Enalaprilat

References:
PMID 2994984, PMID 1649623, PMID 10769174, PMID 10969042, PMID 6324167, PMID 3530608, PMID 6391881, PMID 6089875, PMID 2924688, PMID 1692023, PMID 29190205, PMID 23886814, PMID 24459521, PMID 19427492